Organism: Homo sapiens
Source: CORUM
Cell line: human T47D breast cancer cells
Purification: coimmunoprecipitation
Reference: PMID 21310852

Subunits (2):
- PRLR (prolactin receptor): Prolactin receptor
- GHR (growth hormone receptor): Growth hormone receptor

Complex: GHR-PRLR complex
Human T47D breast cancer cells express ample GHR and PRLR and respond well to both hGH and hPRL, as evidenced by activation of the Janus kinase 2/signal transducer and activator of transcription 5 pathway. Immunoprecipitation studies revealed specific GHR-PRLR association in these cells that was acutely enhanced by GH treatment. Although GH caused formation of disulfide-linked and chemically cross-linked GHR dimers in T47D cells, GH preferentially induced tyrosine phosphorylation of PRLR rather than GHR. Endogenous GHR and PRLR associate (possibly as a GHR-PRLR heterodimer) in human breast cancer cells and GH signaling in these cells is largely mediated by the PRLR in the context of both PRLR-PRLR homodimers and GHR-PRLR heterodimers (PMID: 21310852). The growth hormone receptor GHR is post-translationally cleaved to produce soluble growth hormone-binding protein GHBP. The protein in this complex is GHR.
Functions: cell surface receptor signaling pathway via JAK-STAT; cytokine-mediated signaling pathway; prolactin signaling pathway; growth hormone receptor signaling pathway
